Reaction: CTP + H(+) + 2-3-4-Saturated-L-Phosphatidates = diphosphate + CDP-2-3-4-Saturated-Diacylglycerols
Mass and charge balanced.
Compounds:
- CTP (MNXM1103718; chebi:37563), C9H12N3O14P3, charge -4, SMILES NC1=NC(=O)N([C@@H]2O[C@H](COP(=O)([O-])OP(=O)([O-])OP(=O)([O-])[O-])[C@@H](O)[C@H]2O)C=C1
- H(+) (MNXM1; mnx:PROTON), H, charge 1, SMILES [H+]
- 2-3-4-Saturated-L-Phosphatidates (MNXM729310; seedM:cpd21848), C11H17O8P*2, charge -2, SMILES [*]CCCC(=O)OC[C@H](COP(=O)([O-])[O-])OC(=O)CCC[*]
- diphosphate (MNXM11; chebi:33019), HO7P2, charge -3, SMILES [H]OP(=O)([O-])OP(=O)([O-])[O-]
- CDP-2-3-4-Saturated-Diacylglycerols (MNXM731206; seedM:cpd22516), C20H29N3O15P2*2, charge -2, SMILES [*]CCCC(=O)OC[C@H](COP(=O)([O-])OP(=O)([O-])OC[C@H]1O[C@@H](N2C=CC(N)=NC2=O)[C@H](O)[C@@H]1O)OC(=O)CCC[*]

The same reaction in each source database:
- ModelSEED: CTP + 2-3-4-Saturated-L-Phosphatidates = PPi + CDP-2-3-4-Saturated-Diacylglycerols

Names: phosphatidate cytidylyltransferase; RXN0-5515.c; RXN0-5515.p; RXN0-5515.d; RXN0-5515.e
EC numbers: 2.7.7.41 (phosphatidate cytidylyltransferase)
Source identifiers: ModelSEED rxn26359, ModelSEED rxn26360, ModelSEED rxn37815, ModelSEED rxn38533
MetaNetX MNXR177715
